The potassium-selective Hexyl-Benzoureido-15-Crown-5-Ether Ion Channel (HBEC) Family (TC 1.D.54)

Transporter Classification Database family. Class 1: Channels/Pores; subclass 1.D: Non-Ribosomally Synthesized Channels.

Artificial ion-channels of H-bonded hexyl-benzoureido-15-crown-5-ether are selective for K+ over Na+. K+-channel conductance arises from the formation of oligomeric cooperative channels, resulting in cation-induced membrane polarization and enhanced transport rates. These channels are selectively responsive to the presence of K+ cations, even in the presence of a large excess of Na+ (Gilles and Barboiu 2015).

Self-assembled alkyl-ureido-benzo-15-crown-5-ethers are selective ionophores for K+ cations, which are preferred to Na+ cations. The transport mechanism is determined by the optimal coordination rather than classical dimensional compatibility between the crown ether hole and the cation diameter. Li et al. 2018 demonstrated that systematic changes of the structure lead to unexpected modifications in the cation-transport activity and suffice to produce adaptive selection. They showed that the main contribution to performance arises from optimal constraints on the conformational freedom, which are determined by the binding macrocycles, the nature of the hydrogen-bonding groups, and the hydrophobic tails. Simple changes to the flexible 15-crown-5-ether lead to selective carriers for Na+. Hydrophobic stabilization of the channels through mutual interactions between lipids and variable hydrophobic tails appears to be an important cause of increased activity. However, restricted translocation is achieved when constrained hydrogen-bonded macrocyclic relays are less dynamic in a pore superstructure (Li et al. 2018).

A suite of buckyball-based molecular balls (MBs), enabling transmembrane ion transport selectivity have been designed (Li et al. 2020). The modularly tunable MBm-Cn (m = 4-7; n = 6-12) structures consist of a C60-fullerene core, flexible alkyl linkers Cn (i.e., C6 for the n-C6H12 group), and peripherally aligned benzo-3m-crown-m ethers (i.e., m = 4 for benzo-12-crown-4) as ion-transporting units. Screening a matrix of 16 such MBs, combinatorially derived from four different crown units and four different Cn linkers, revealed that their transport selectivities resemble the intrinsic ion binding affinity of the respective benzo-crown units, making custom design of transport selectivity possible. Specifically, MB4s, containing benzo-12-crown-4 units, are Li+-selective for transmembrane ion transport while excluding all other monovalent alkali-metal ions. Likewise, the most Na+ selective MB5-C8 and K+ selective MB6-C8 show high Na+/K+ and K+/Na+ selectivity values of 13.7 and 7.8, respectively. For selectivity to Rb+ and Cs+, the most active MB7-C8 displays high transport efficiencies, with an EC50(Rb+) value of 105 nM (0.11 mol %) and an EC50(Cs+) value of 77 nM (0.079 mol %) (Li et al. 2020).